# TC45-p65 complex

Organism: Homo sapiens
Source: CORUM
Cell line: HEK293T cells
Purification: coimmunoprecipitation
Reference: PMID 30867837

GdX (UBL4A) interacts with the tyrosine phosphatase TC45 (PTPN2, isofom2), which is known to phosphorylate NF-kappaB-p65. This interaction disrupts the TC45/p65 complex formation leading to enhanced NF-kappaB signaling. TC45 (P17706-2) is a splice variant of PTPN2.

Subunits (2):
- PTPN2 (protein tyrosine phosphatase non-receptor type 2): Tyrosine-protein phosphatase non-receptor type 2
- RELA (RELA proto-oncogene, NF-kB subunit): Transcription factor p65

Synonyms: PTPN2-RELA complex
Functions: regulation of non-canonical NF-kappaB signal transduction
